CSTF2 protein (gene CSTF2, UniProt A1A4I6, BMDBP01741)

Organism: Bos taurus
Type: enzyme
General function: Involved in nucleic acid binding

Associated metabolites:
trans-Aconitic acid